RHOJ: pathway-derived functional interactions
Reactome functional interaction network. Organism: Homo sapiens.

RHOJ acts on [catalysis] ACTA1, ACTA2, ACTB, ACTBL2, ACTC1, ACTG1, ACTG2, ACTR2.
RHOJ is acted on by [catalysis] ARHGAP1, ARHGAP26, ARHGAP35, DOCK8, GRIK1, GRIK2, GRIK3, GRIK4, GRIK5, GRIN1, GRIN2A, GRIN2B, GRIN2C, GRIN2D, GRIN3A, HAP1, HTT.
RHOJ is acted on by [expression control] GATA2.
RHOJ is functionally linked, without direction, to [same complex, shared input] FMNL3, PAK1, PAK3, WAS, WASL, WIPF2.